A biochemical reaction

[Equation]
(S)-1-Pyrroline-5-carboxylate + NADP+ + 2 H2O <=> L-Glutamate + NADPH + H+

[Compounds]
H2O (C00001, H2O)
NADPH (C00005, C21H30N7O17P3)
NADP+ (C00006, C21H29N7O17P3)
L-Glutamate (C00025, C5H9NO4)
H+ (C00080, H)
(S)-1-Pyrroline-5-carboxylate (C03912, C5H7NO2)

[Substrate-product pairs]
NADPH / NADP+ (RC00001)
L-Glutamate / (S)-1-Pyrroline-5-carboxylate (RC00216)

[Pathways]
Alanine, aspartate and glutamate metabolism (map00250)

This reaction is (S)-1-pyrroline-5-carboxylate:NADP+ oxidoreductase.
KEGG reaction R00708

[Enzymes]
1.5.1.13 Transferred to (EC 1.2.1.88)

[Orthologs]
1-pyrroline-5-carboxylate dehydrogenase (K00294): human ALDH4A1; budding yeast PUT2; Arabidopsis ALDH12A1
RHH-type transcriptional regulator, proline utilization regulon repressor / proline dehydrogenase / delta 1-pyrroline-5-carboxylate dehydrogenase (putA, K13821): E. coli putA

[Comment]
possibly two-step reaction
NADH (see R00707)

[Cross-references]
RHEA: 24885
